MNXR115978: indan-1-ol:NAD(P)+ 1-oxidoreductase

Reaction: NAD(P) (MNXM137) + indan-1-ol (MNXM2530) = indan-1-one (MNXM1480) + NAD(P)H (MNXM162231)
Not balanced or not checked.
Compounds:
- NAD(P) (MNXM137; metacycM:NAD-P-OR-NOP), C21H25N7O14P2*, charge -1, SMILES [*]O[C@@H]1[C@H](O)[C@@H](COP(=O)([O-])OP(=O)([O-])OC[C@H]2O[C@@H]([N+]3=CC=CC(C(N)=O)=C3)[C@H](O)[C@@H]2O)O[C@H]1N1C=NC2=C(N)N=CN=C21
- indan-1-ol (MNXM2530; chebi:16697), C9H10O, charge 0, SMILES OC1CCC2=C1C=CC=C2
- indan-1-one (MNXM1480; chebi:17404), C9H8O, charge 0, SMILES O=C1CCC2=CC=CC=C12
- NAD(P)H (MNXM162231; metacycM:NADH-P-OR-NOP), C21H26N7O14P2*, charge -2, SMILES [*]O[C@@H]1[C@H](O)[C@@H](COP(=O)([O-])OP(=O)([O-])OC[C@H]2O[C@@H](N3C=CCC(C(N)=O)=C3)[C@H](O)[C@@H]2O)O[C@H]1N1C=NC2=C1N=CN=C2N
EC numbers: 1.1.1.112 (indanol dehydrogenase)

The same reaction in each source database:
- MetaCyc INDANOL-DEHYDROGENASE-RXN: 1-indanol + NAD(P)+ <= indan-1-one + NAD(P)H + H+
- ModelSEED rxn19931 (indan-1-ol:NAD(P)+ 1-oxidoreductase; INDANOL-DEHYDROGENASE-RXN.c; indanol dehydrogenase): Indan-1-ol + NAD-P-OR-NOP = H+ + Indanone + NADH-P-OR-NOP
